Disulfoton
Homo sapiens, Comparative Toxicogenomics Database, MeSH D004222

Disulfoton metabolite affects the activity of protein:
- TP53 (PMID 35435491)
